cytochrome c oxidase, subunit I (coxA, PA0106); also called coI

Organism: Pseudomonas aeruginosa PAO1
Location: Cytoplasmic Membrane
General function: generation of precursor metabolites and energy, oxidation-reduction process, aerobic respiration, electron transport chain, transport
Specific function: copper ion binding, electron carrier activity, cytochrome-c oxidase activity, heme binding, iron ion binding

Gene Ontology:
Component: plasma membrane; integral component of membrane
Function: copper ion binding; electron carrier activity; cytochrome-c oxidase activity; heme binding; iron ion binding
Process: generation of precursor metabolites and energy; oxidation-reduction process; aerobic respiration; electron transport chain; transport